An enzyme

Reaction:
  3-(methylsulfanyl)propanoyl-CoA + acceptor = 3-(methylsulfanyl)acryloyl-CoA + reduced acceptor

Reactions in KEGG:
  3-(Methylthio)propanoyl-CoA + Acceptor <=> 3-(Methylthio)acryloyl-CoA + Reduced acceptor (R11130)

Substrates:
  3-(methylsulfanyl)propanoyl-CoA; acceptor

Products:
  3-(methylsulfanyl)acryloyl-CoA; reduced acceptor

Pathways:
  Sulfur metabolism (map00920)
  Metabolic pathways (map01100)
  Microbial metabolism in diverse environments (map01120)

Name of this enzyme: 3-(methylsulfanyl)propanoyl-CoA 2-dehydrogenase
EC 1.3.99.41
Class: Oxidoreductases > Acting on the CH-CH group of donors > With unknown physiological acceptors
Systematic name: 3-(methylsulfanyl)propanoyl-CoA:acceptor 2-oxidoreductase
Also called: dmdC (gene name)

Comment:
  The enzyme, found in marine bacteria, participates in a 3-(methylsulfanyl)propanoate degradation pathway. Based on similar enzymes, the in vivo electron acceptor is likely electron-transfer flavoprotein (ETF).

Orthologs:
  3-(methylsulfanyl)propanoyl-CoA dehydrogenase (dmdC, K20035)

History:
  EC 1.3.99.41 created 2022

References:
  Reisch CR et al. Novel pathway for assimilation of dimethylsulphoniopropionate widespread in marine bacteria. Nature 473:208-11 (2011) PMID:21562561
  Bullock HA et al. Evolution of Dimethylsulfoniopropionate Metabolism in Marine Phytoplankton and Bacteria. Front Microbiol 8:637 (2017) PMID:28469605
  Shao X et al. Mechanistic insight into 3-methylmercaptopropionate metabolism and kinetical regulation of demethylation pathway in marine dimethylsulfoniopropionate-catabolizing bacteria. Mol Microbiol 111:1057-1073 (2019) PMID:30677184
